LCMT1 (Homo sapiens): relations recorded in Comparative Toxicogenomics Database

LCMT1 is affected by 4,4'-sulfonyldiphenol [PMID 31601247]; Lactic Acid [PMID 30851411]; acrolein [PMID 32699268]; aflatoxin B1 [PMID 30157460]; alpha-pinene [PMID 32699268]; arecoline [PMID 17682004]; aristolochic acid A [PMID 33212167]; benzo[a]pyrene [PMID 27901495]; bisphenol A [PMID 31601247]; carbamazepine [PMID 25979313]; cyclosporin A [PMID 20106945, 25562108]; disodium selenite [PMID 18175754]; fulvestrant [PMID 31601247]; ozone [PMID 32699268]; paracetamol [PMID 22230336, 33387578]; sodium arsenite [PMID 28589171]; sunitinib [PMID 31533062]; temozolomide [PMID 31758290]; trichostatin A [PMID 28542535]; valproic acid [PMID 15901671, 25979313, 29154799]; volatile organic compound [PMID 32699268].